Reaction: Na(+) [side 1] + L-homoserine [side 1] + L-cysteine [side 2] = Na(+) [side 2] + L-homoserine [side 2] + L-cysteine [side 1]
Mass and charge balanced. Transport between compartments.
Compounds:
- Na(+) (MNXM27; chebi:29101), Na, charge 1, SMILES [Na+]
- L-homoserine (MNXM353; chebi:57476), C4H9NO3, charge 0, SMILES [NH3+][C@@H](CCO)C(=O)[O-]
- L-cysteine (MNXM738068; chebi:35235), C3H7NO2S, charge 0, SMILES [NH3+][C@@H](CS)C(=O)[O-]

The same reaction in each source database:
- BiGG: L-Homoserine [cytosol] + Sodium [cytosol] + L-Cysteine [extracellular] = L-Cysteine [cytosol] + L-Homoserine [extracellular] + Sodium [extracellular]
- VMH: Sodium [extracellular] + L-cysteine [cytosol] + L-homoserine [extracellular] => Sodium [cytosol] + L-cysteine [extracellular] + L-homoserine [cytosol]

Names: Y+LAT2 Utilized transport

Source identifiers: BiGG r1890, VMH r1890
MetaNetX MNXR105802
